Reaction: O2 + NADPH + Pregnenolone <-> 17alpha-Hydroxypregnenolone + H2O + NADP+ (SABIO-RK)

Xenopus laevis: steroid 17alpha-monooxygenase (EC 1.14.14.19).
  - O2 + NADPH + Pregnenolone => 17alpha-Hydroxypregnenolone + H2O + NADP+; rate law Michaelis-Menten; recombinant; pH 7.4, 22 °C; Km(Pregnenolone) 2.3e-08 ± 8e-09 M, kcat 0.003333 ± 0.0005 s^-1, concentration(unknown compound) 2e-09 M, concentration(Pregnenolone) 3e-08 to 1e-06 M, concentration(NADPH) 0.001 M
  - Pregnenolone + O2 + NADPH => NADP+ + 17alpha-Hydroxypregnenolone + H2O; rate law Michaelis-Menten; recombinant; pH 7.4, 22 °C; concentration(Cytochrome b5) 1.5e-07 M, kcat 0.0045 ± 0.0005 s^-1, concentration(unknown compound) 2e-09 M, concentration(Pregnenolone) 3e-08 to 1e-06 M, concentration(NADPH) 0.001 M, Km(Pregnenolone) 2.2e-08 ± 2e-09 M